EC 3.4.24.18: meprin A (BRENDA) (part 4 of 5)
Temperature optimum in Homo sapiens: 37 °C (assay at) [Sterchi 1988a, Yamaguchi 1994, Wolz 1995, Dickey 2010, Keiffer 2014]; 25 °C (assay at) [Madoux 2014]; 30 °C (assay at) [Schulze 2018]
Stability in Homo sapiens: Solubilized PPH is rather labile, immobilization by protein A-Sepharose stabilizes [Sterchi 1988a]
Storage in Homo sapiens: 4°C, immobilized enzyme, 3 months [Sterchi 1988a]
Cloning in Homo sapiens: human PPH [Dumermuth 1991]; mouse [Wolz 1995]; expressed as a recombinant protein [Dickey 2010]; gene MEP1A, gene MEP1A is genetically associated with inflammatory bowel disease, on the basis of single nucleotide polymorphisms in ulcerative colitis patients [Broder 2013a]; recombinant expression of Strep-tagged enzyme in Spodoptera frugiperda Sf9 insect cells [Madoux 2014]; stable expression of HA-tagged alpha-and beta-subunits in HEK-293 cells and secretion to the culture medium [Herzog 2014]; stable expression of HA-tagged alpha-subunit in HEK-293 cells and secretion to the culture medium [Herzog 2014]; stable expression of HA-tagged beta-subunit in HEK-293 cells and secretion to the culture medium [Herzog 2014]; gene MEP1A, recombinant expression of N-terminally Strep-tagged meprin alpha in Drosophila melanogaster S2 cells, which are stably transfected with pMT/BiP/V5-C-hMep alpha22-600 [Schulze 2018]; gene MEP1B, recombinant expression of meprin alpha in Pichia pastoris strain X-33 [Schulze 2018]; gene MEP1A, quantitative RT-PCR enzyme expression analysis [Breig 2017]
Purification in Homo sapiens: from partially purified microvillar membranes [Sterchi 1988a]; immunoaffinity chromatography [Sterchi 1988a]; to near homogeneity [Sterchi 1988a, Yamaguchi 1994]; recombinant Strep-tagged enzyme from Spodoptera frugiperda Sf9 insect cells by affinity chromatography [Madoux 2014]; recombinant extracellular HA-tagged alpha-subunit from HEK-293 cell culture medium by ultrafiltration [Herzog 2014]; recombinant extracellular HA-tagged beta-subunit from HEK-293 cell culture medium by ultrafiltration [Herzog 2014]; recombinant extracellular HA-tagged enzyme dimer from HEK-293 cell culture medium by ultrafiltration [Herzog 2014]; recombinant N-terminally Strep-tagged meprin alpha22-600 from Drosophila melanogaster S2 cells by hydrophobic interaction chromatography in an expanded bed system, followed by Strep-tactin affinity chromatography, activation of the enzyme by trypsin, and gel filtration [Schulze 2018]
Application in Homo sapiens: medicine (no significant differences in the overall excretion patterns among patients with diabetes mellitus compared with the nephrotic-range proteinuria group and control) [DeGuzman 2004]; medicine (genetic association of gene MEP1A encoding the alpha-subunit of meprin A with inflammatory bowel disease in patients with ulcerative colitis. Meprin-alpha mRNA is decreased in inflamed mucosa of patients with ulcerative colitis) [Banerjee 2009]; medicine (meprin alpha is a therapeutic target in cardiovascular diseases or in tumor growth inhibition) [Schuette 2010]; pharmacology (regulation of meprin activity by specific inhibition to reduce collagen maturation might be a suitable approach for the treatment of certain pathological conditions) [Prox 2015]; pharmacology (meprin alpha is a potential target in treatment of hepatocellular carcinoma (HCC), although meprin alpha has a limited effect on HCC cell proliferation) [Breig 2017]
Names used in Homo sapiens: meprin alpha [Ohler 2010, Schuette 2010, Broder 2013a, Madoux 2014, Keiffer 2014, Prox 2015, Schulze 2018, Chaudhuri 2016, Becker-Pauly 2015, Breig 2017]; meprin beta [Ohler 2010]; M12.002 [Boerrigter 2009]; metalloprotease meprin A [Boerrigter 2009]; meprin A [Dickey 2010, Garcํa-Caballero 2011]; meprin A metalloproteinase [Kaushal 2013]; procollagen proteinase [Prox 2015]; MEP1A [Schulze 2018, Breig 2017]; meprin A subunit alpha (UniProt) [Schulze 2018]; metalloproteinase meprin alpha [Breig 2017]

Protein in Rattus norvegicus: studied in [Stephenson 1988, Johnson 1992, Kaushal 1994, Marchand 1995, Wolz 1995, Mathew 2005, Takayama 2008, Kaushal 2013]; endopeptidase-2, male Wistar [Barnes 1989]; Sprague Dawley [Marchand 1994]; rat [Bertenshaw 2002, Bertenshaw 2003]; Mep1a (Q64230) [Herzog 2009, Chaudhuri 2018]
Natural substrates and products in Rattus norvegicus: bradykinin + H2O -> ? (in rat kidney) [Kaushal 2013]; catalytic subunit of protein kinase A + H2O -> ? (in rat kidney) [Kaushal 2013]; Collagen IV + H2O -> ? (in rat kidney) [Kaushal 2013]; Fibronectin + H2O -> ? (in rat kidney) [Kaushal 2013]; Gelatin + H2O -> ? (in rat kidney) [Kaushal 2013]; Laminin + H2O -> ? (in rat kidney) [Kaushal 2013]; luteinizing-hormone-releasing hormone + H2O -> ? (in rat kidney) [Kaushal 2013]; the enzyme is capable of hydrolyzing and processing a large number of substrates, including extracellular matrix proteins, cytokines, adherens junction proteins, hormones, bioactive peptides, and cell surface proteins [Kaushal 2013]; Nidogen + H2O -> ? (in rat kidney) [Kaushal 2013]; Parathyroid hormone + H2O -> ? (in rat kidney) [Kaushal 2013]; Pro-interleukin-1beta + H2O -> ? [Kaushal 2013]; Substance P + H2O -> ? (in rat kidney) [Kaushal 2013]; tumor necrosis factor alpha + H2O -> ? (in rat kidney) [Kaushal 2013]
Substrates and products in Rattus norvegicus: angiotensin I + H2O -> Asp-Arg-Val-Tyr + Ile-His-Pro-Phe + Ile-His-Pro-Phe-His-Leu (i.e. Asp-Arg-Val-Tyr-Ile-His-Pro-Phe-His-Leu, cleavage site: Tyr-Ile) [Stephenson 1988, Wolz 1995]; angiotensin II + H2O -> Asp-Arg-Val-Tyr + Ile-His-Pro-Phe (poor substrate) [Stephenson 1988]; angiotensin III + H2O -> Arg-Val-Tyr + Ile-His-Pro-Phe (poor substrate) [Stephenson 1988]; angiotensin III + H2O -> Arg-Val-Tyr + Ile-His-Pro-Phe (i.e. Arg-Val-Tyr-Ile-His-Pro-Phe, cleavage site: Tyr-Ile) [Stephenson 1988, Wolz 1995]; bradykinin + H2O -> Arg-Pro-Pro-Gly + Phe-Ser-Pro-Phe-Arg (one cleavage site: Phe-Ser (major cleavage site)) [Stephenson 1988]; bradykinin + H2O -> Arg-Pro-Pro-Gly + Phe-Ser-Pro-Phe-Arg (one cleavage site: Phe-Ser) [Stephenson 1988]; bradykinin + H2O -> Arg-Pro-Pro-Gly + Phe-Ser-Pro-Phe-Arg (minor cleavage site: Gly-Phe) [Stephenson 1988]; Human alpha-atrial natiuretic peptide + H2O -> ? [Stephenson 1988]; Insulin B-chain + H2O -> Hydrolyzed insulin B-chain (I125-iodinated) [Stephenson 1988, Barnes 1989]; Luliberin + H2O -> ? (i.e. luteinizing-hormone releasing hormone, preferred cleavage site: Trp3-Ser4, other sites are Ser4-Tyr5 and Tyr5-Gly6) [Stephenson 1988]; hydrolysis occurs on carboxy side of aromatic residues [Stephenson 1988]; insulin, [Arg8]-vasopressin, cytochrome c, ovalbumin, serum albumin [Stephenson 1988]; Substance P + H2O -> Hydrolyzed substance P (cleavage sites: Glu6-Phe7, Phe7-Phe8, Phe8-Gly9) [Stephenson 1988]; azocasein + H2O -> fragments of azocasein (better substrate for mouse enzyme than for rat enzyme) [Barnes 1989]; N-Benzoyl-L-tyrosyl-4-aminobenzoate + H2O -> N-Benzoyl-L-tyrosine + 4-aminobenzoate [Barnes 1989]; Collagen type IV + H2O -> Hydrolyzed collagen type IV [Kaushal 1994]; Fibronectin + H2O -> Hydrolyzed fibronectin [Kaushal 1994]; Gelatin + H2O -> Hydrolyzed gelatin [Kaushal 1994]; laminin + H2O -> fragments of laminin [Kaushal 1994]; angiotensin II + H2O -> Asp-Arg-Val-Tyr + Ile-His-Pro-Phe (cleavage site: Tyr-Ile) [Wolz 1995]; angiotensin II + H2O -> Asp-Arg-Val-Tyr + Ile-His-Pro-Phe (i.e. Asp-Arg-Val-Tyr-Ile-His-Pro-Phe) [Wolz 1995]; azocasein + H2O -> fragments of azocasein (excellent substrate for mouse, poorer substrate for rat and human enzymes) [Wolz 1995]; Big endothelin I + H2O -> ? (rat) [Wolz 1995]; bradykinin + H2O -> Arg-Pro-Pro-Gly + Phe-Ser-Pro-Phe-Arg [Wolz 1995]; Endothelin I + H2O -> ? (rat) [Wolz 1995]; Human alpha-atrial natiuretic peptide + H2O -> ? (rat) [Wolz 1995]
Substrates and products in Rattus norvegicus: Human transforming growth factor + H2O -> ? (rat) [Wolz 1995]; Insulin B-chain + H2O -> Hydrolyzed insulin B-chain (prevalent cleavage sites are Gly20-Glu21, Phe24-Phe25 and Phe25-Tyr26) [Wolz 1995]; Insulin B-chain + H2O -> Hydrolyzed insulin B-chain (10 cleavage sites) [Wolz 1995]; Insulin B-chain + H2O -> Hydrolyzed insulin B-chain (7 major and 3 minor sites) [Wolz 1995]; Insulin B-chain + H2O -> Hydrolyzed insulin B-chain (oxidized form) [Wolz 1995]; N-Benzoyl-L-tyrosyl-4-aminobenzoate + H2O -> N-Benzoyl-L-tyrosine + 4-aminobenzoate (i.e. PABA-peptide, rat, human, arylamidolysis) [Wolz 1995]; neurotensin + H2O -> ? (i.e. pyro-Glu-Leu-Tyr-Glu-Asn-Lys-Pro-Arg-Arg-Pro-Tyr-Ile-Leu, mouse, rat, cleavage sites: Glu-Asn, Asn-Lys) [Wolz 1995]; Substance P + H2O -> Hydrolyzed substance P (rat) [Wolz 1995]; [Met5]enkephalin-Arg6-Phe7 + H2O -> ? [Wolz 1995]; 2-aminobenzoic acid-RPPGFSPFRK(2,4-dinitrophenyl)G-OH + H2O -> ? [Bertenshaw 2002]; bradykinin + H2O -> ? [Bertenshaw 2002]; pro-interleukin 1beta + H2O -> interleukin 1beta + H2O (cleavage at the H115-D116 bond, which is one amino acid N-terminal to the caspase-1 cleavage site and five amino acids C-terminal to the meprin beta site. Both oligomeric meprin A and recombinant meprin alpha are capable of cleaving; product: the biological activity of the pro-interleukin-1beta cleaved product produced by meprin A, is 3fold higher to that of the interleukin-1beta product produced by meprin b or caspase-1) [Herzog 2009]; azocasein + H2O -> ? [Kaushal 2013]; benzoyl-L-tyrosyl-4-aminobenzoic acid + H2O -> ? [Kaushal 2013]
Metals and ions in Rattus norvegicus: Zinc (zinc binding motif) [Johnson 1992, Wolz 1995]; Calcium (metalloendopeptidase) [Wolz 1995]; Calcium (3 mol calcium per mol subunit (atomic absorption spectroscopy)) [Wolz 1995]; Calcium (Ca2+ reactivates inactive apoenzyme) [Wolz 1995]; Cu2+ does not reactivate inactive apoenzyme [Wolz 1995]; Zinc (metalloendopeptidase) [Wolz 1995]; Zinc (Zn2+ reactivates inactive apoenzyme) [Wolz 1995]; Zn2+ (zinc-dependent endopeptidase) [Bertenshaw 2002]; Zn2+ (a neutral metalloendoprotease) [Kaushal 2013]; Zn2+ (zinc metalloproteinase) [Chaudhuri 2018]
Activators (+) in Rattus norvegicus: no activation by organomercurials or trypsin treatment [Kaushal 1994]; Trypsin [Bertenshaw 2002]
Inhibitors (-) in Rattus norvegicus: hippuryl-His-Leu, His-Leu, benzamidine; soybean trypsin inhibitor [Stephenson 1988]; 1,10-phenanthroline [Kaushal 1994, Wolz 1995]; DTT (strong) [Kaushal 1994]; EDTA [Kaushal 1994]; leupeptin; L-trans-epoxysuccinyl-leucylamido-(4-guanidino)-butane (i.e. E-64); NEM, tissue inhibitor of metalloproteinases; no inhibition by phosphoramidon; PMSF, pepstatin; soybean trypsin inhibitor [Kaushal 1994]; 2-mercaptoethanol [Wolz 1995]; captopril (not) [Wolz 1995]; cysteine [Wolz 1995]; EDTA (reversed by Zn2+) [Wolz 1995]; 3,4-dichloroisocoumarin; iodoacetate; no inhibition by phosphoramidon; PMSF, pepstatin; soybean trypsin inhibitor [Wolz 1995]; actinonin (pre-ischemic treatment with actinonin at 10 or 30 mg/kg, i.v. dose-ependently attenuates the ischemia/reperfusion-induced renal injury in male rats, but fails to improve the renal injury in female rats) [Takayama 2008]; verapamil (verapamil at 1 mg/kg, i.v. can efficiently prevent the ischemic acute kidney injury in female rats, as well as male rats) [Takayama 2008]; actinonin [Kaushal 2013]; EDTA (a common inhibitor of several astacin metalloproteases) [Chaudhuri 2018]
KM in Rattus norvegicus: 0.224 mM for bradykinin (pH 7.5, 37°C) [Bertenshaw 2002]
kcat in Rattus norvegicus: 13.4 s-1 for bradykinin (pH 7.5, 37°C) [Bertenshaw 2002]
Specific activity in Rattus norvegicus: 0.096 mg gelatin/min/mg [Kaushal 1994]; 3.25-13 mg azocasein/min/mg [Wolz 1995]
Function in Rattus norvegicus: evolution (meprin A, is a membrane-associated neutral metalloendoprotease that belongs to the astacin family of zinc endopeptidases) [Kaushal 2013]; malfunction (altered localization and shedding of meprin A in places other than the apical membranes may be deleterious in vivo in acute tubular injury. Importance of a sheddase involved in the release of membrane-associated meprin A under pathological conditions) [Kaushal 2013]; metabolism (following ischemia-reperfusion- and cisplatin-induced acute kidney injury, meprin A is redistributed toward the basolateral plasma membrane, and the cleaved form of meprin A is excreted in the urine) [Kaushal 2013]; evolution (the enzyme encoded by Rmepa belongs to the BTP cluster of the astacin enzyme family. Structure-activity relationship of astacin metalloproteases, EDTA is used to dock into the active site cleft of the astacins to know the interaction network and to identify the important residues for binding, comparative three-dimensional structure homology modeling and docking study, and potential binding site, detailed overview) [Chaudhuri 2018]; the hydrogen bonding residues of the enzyme are Ser131, Glu157, His166, Ser169, and Tyr195, comparative three-dimensional structure homology modeling (template crystal structure PDB ID 4GWN) and docking study, and potential binding site, detailed overview [Chaudhuri 2018]
Localisation in Rattus norvegicus: membrane [Stephenson 1988, Johnson 1992, Kaushal 1994]; microvillus [Stephenson 1988, Johnson 1992]; membrane (renal brush border membrane) [Barnes 1989, Marchand 1994, Wolz 1995]; membrane (cell surface metalloproteinase, alphabeta-heterodimers firmly attached to brush border membrane, alpha2-homodimers only associated with membrane) [Marchand 1994]; membrane (beta subunits are type I integral membrane proteins and alpha subunits are disulfide linked to or non-covalently associated with membrane-anchored meprin beta subunits) [Marchand 1995]; cell surface [Bertenshaw 2002]; extracellular [Bertenshaw 2002, Chaudhuri 2018]; membrane (membrane-bound) [Bertenshaw 2003]; brush border membrane (brush-border membranes of proximal tubules and intestines) [Kaushal 2013]; extracellular (shedded meprin A) [Kaushal 2013]; membrane (meprin A, is a membrane-associated neutral metalloendoprotease. Importance of a sheddase involved in the release of membrane-associated meprin A under pathological conditions) [Kaushal 2013]
Source tissue in Rattus norvegicus: kidney [Stephenson 1988, Johnson 1992, Marchand 1994, Takayama 2008, Kaushal 2013]; intestine (from duodenum to rectum) [Barnes 1989]; kidney (lumen of proximal tubule, juxtamedullary nephrons) [Barnes 1989]; tissue distribution (immuno-peroxidase staining), not in brain or spinal cord [Barnes 1989]; kidney (cortex) [Kaushal 1994]; kidney (kidney cortex) [Herzog 2009]; bladder [Kaushal 2013]; brain [Kaushal 2013]; breast cancer cell [Kaushal 2013]; colorectal carcinoma cell [Kaushal 2013]; epithelium [Kaushal 2013]; gastrointestinal cancer cell [Kaushal 2013]; large intestine [Kaushal 2013]; leukocyte [Kaushal 2013]; mesenteric lymph node [Kaushal 2013]; mucinous ovarian adenocarcinoma cell (primary) [Kaushal 2013]; skin (epithelium) [Kaushal 2013]; small intestine [Kaushal 2013]
Post-translational modification in Rattus norvegicus: glycoprotein (30% Asp-linked carbohydrates, no glycolipid anchor) [Barnes 1989]; glycoprotein (30% oligosaccharides) [Marchand 1994]; glycoprotein [Kaushal 1994]; glycoprotein (no sialic acid) [Wolz 1995]
Subunits in Rattus norvegicus: oligomer (x * 80000, SDS-PAGE, reducing conditions) [Barnes 1989]; oligomer (x * 90000, mouse, SDS-PAGE, reducing conditions) [Barnes 1989, Wolz 1995]; two distinct subunit types [Johnson 1992]; the basic covalently linked structure is a dimer [Marchand 1994]; beta-subunit is a type I transmembrane protein [Marchand 1994]; oligomer (x * 69000 + x * 79000, mouse, deglycosylated alpha and beta-subunit, SDS-PAGE in the presence of 2-mercaptoethanol) [Marchand 1994]; oligomer (x * 86000, mouse, performic acid oxidized enzyme, sedimentation equilibrium centrifugation with 4 M guanidine-HCl) [Marchand 1994]; tetramer (x * 90000 + x * 110000, mouse, SDS-PAGE) [Marchand 1994]; tetramer (disulfide-bridged dimers (alpha2 or alphabeta) aggregate non-covalently to form higher MW complexes, predominantly tetramers) [Marchand 1994]; tetramer (SDS-PAGE) [Kaushal 1994]; tetramer (under reducing conditions) [Kaushal 1994]; tetramer (rat) [Kaushal 1994]; the mouse enzyme is composed of disulfide linked dimers associating non-covalently to form tetramers and sometimes higher order oligomers [Wolz 1995]; tetramer (4 * 85000, mouse) [Wolz 1995]; tetramer (in the presence of 2-mercaptoethanol) [Wolz 1995]; oligomer (heterooligomer) [Bertenshaw 2002, Bertenshaw 2003]; heterodimer (meprin A is composed of alpha- and beta-subunits) [Kaushal 2013]
Molecular weight in Rattus norvegicus: 80000 Da (x * 80000, SDS-PAGE, reducing conditions) [Barnes 1989]; 90000 Da (x * 90000, mouse, SDS-PAGE, reducing conditions) [Barnes 1989, Wolz 1995]; 220000 Da (rat, SDS-PAGE, non-reducing conditions) [Barnes 1989]; 69000 Da (x * 69000 + x * 79000, mouse, deglycosylated alpha and beta-subunit, SDS-PAGE in the presence of 2-mercaptoethanol) [Marchand 1994]; 79000 Da (x * 69000 + x * 79000, mouse, deglycosylated alpha and beta-subunit, SDS-PAGE in the presence of 2-mercaptoethanol) [Marchand 1994]; 86000 Da (x * 86000, mouse, performic acid oxidized enzyme, sedimentation equilibrium centrifugation with 4 M guanidine-HCl) [Marchand 1994]; 90000 Da (x * 90000 + x * 110000, mouse, SDS-PAGE) [Marchand 1994]; 110000 Da (x * 90000 + x * 110000, mouse, SDS-PAGE) [Marchand 1994]; 140000-180000 Da (rat, SDS-PAGE, non-reducing conditions) [Kaushal 1994]; 350000 Da (rat, gel filtration) [Kaushal 1994]; amino acid sequence, domain structure and tertiary structure deduced from cDNAs [Wolz 1995]; 85000 Da (4 * 85000, mouse) [Wolz 1995]; 74300 Da (homooligomeric isoform, active, monomer, MALDI-TOF mass spectroscopy) [Bertenshaw 2003]; 77700 Da (homooligomeric isoform, latent, monomer, MALDI-TOF mass spectroscopy) [Bertenshaw 2003]; 148000 Da (homooligomeric isoform, active, dimer, MALDI-TOF mass spectroscopy) [Bertenshaw 2003]; 152000 Da (heterooligomeric isoform, active, dimer, MALDI-TOF mass spectroscopy) [Bertenshaw 2003]; 156000 Da (homooligomeric isoform, latent, dimer, MALDI-TOF mass spectroscopy) [Bertenshaw 2003]; 166000 Da (heterooligomeric isoform, latent, dimer, MALDI-TOF mass spectroscopy) [Bertenshaw 2003]
pH optimum in Rattus norvegicus: 6-8 (gelatin as substrate) [Kaushal 1994]; pI: multiple bonds in the range of 4-5, presumably due to glycosylation [Wolz 1995]; 7 [Bertenshaw 2002]
pH range in Rattus norvegicus: 5-9 (rapid decrease of activity below 5 and above 9) [Kaushal 1994]; 5-10 [Bertenshaw 2002]
Temperature optimum in Rattus norvegicus: 37 °C (assay at) [Stephenson 1988, Barnes 1989, Kaushal 1994, Wolz 1995]
Cloning in Rattus norvegicus: rat [Johnson 1992]; mouse [Wolz 1995]; homooligomeric meprin A produced by transfecting cells with alpha or beta cDNA [Bertenshaw 2003]; meprin alpha subunit [Herzog 2009]; gene Mep1A, sequence comparisons [Chaudhuri 2018]
Purification in Rattus norvegicus: immunoaffinity chromatography [Barnes 1989]; purification of oligomeric meprin A from kidney cortex [Herzog 2009]
Application in Rattus norvegicus: medicine animals treated with streptozocin, representing a model of type 1 diabetes mellitus, show inverse relationship between renal enzyme content and the severity of the renal injury [Mathew 2005]; pharmacology (ischemic acute kidney injury was induced by occlusion of the left renal artery and vein for 45 min followed by reperfusion, 2 weeks after contralateral nephrectomy. At 24 h after reperfusion, renal function and histology of both males and females showed significant deterioration. The degrees of renal dysfunction and histological damage are much more severe in males than in females. Pre-ischemic treatment with actinonin at 10 or 30 mg/kg i.v., dose-ependently attenuats the ischemia/reperfusion-induced renal injury in male rats, but fails to improve the renal injury in female rats. Verapamil at 1 mg/kg i.v., can efficiently prevent the ischemic acute kidney injury in female rats, as well as male rats) [Takayama 2008]
Names used in Rattus norvegicus: meprin A from mouse, endopeptidase-2 from rat and PPH from human are closely related enzymes of the astacin family [Barnes 1989]; meprin A metalloprotease [Bertenshaw 2003]; meprin-alpha [Mathew 2005]; meprin A metalloproteinase [Kaushal 2013]; MEP1A [Chaudhuri 2018]; meprin alpha [Chaudhuri 2018]; Rmepa [Chaudhuri 2018]

Protein in Danio rerio: mep1a.2 (B3DKP9), mep1a.1 (Q5RHM1) [Schuette 2010]; studied in [Broder 2013a]
Natural substrates and products in Danio rerio: vascular endothelial growth factor A + H2O -> ? [Broder 2013a]
Substrates and products in Danio rerio: vascular endothelial growth factor-A + H2O -> ? [Schuette 2010]
Metals and ions in Danio rerio: Zn2+ (a metalloprotease) [Broder 2013a]
Function in Danio rerio: malfunction (knockdown of meprin alpah1 mRNA causes defects in general tissue differentiation) [Schuette 2010]; malfunction (meprin alpha2 morphants show severe failures in the formation of the vascular system) [Schuette 2010]; physiological function (meprin metalloproteases are important for cell differentiation and proliferation already during embryogenesis, predominantly by the activation of growth factors. Meprins play a significant role in VEGF-A processing, subsequently regulating angiogenesis) [Schuette 2010]; evolution (meprin metalloproteases belong to the astacin family of zinc endopeptidases and the metzincin superfamily) [Broder 2013a]; malfunction (the knockdown of meprin beta in zebrafish embryos leads to a general failure in organogenesis, resulting in the death of the embryos between days 1 and 3 postfertilization) [Broder 2013a]
Source tissue in Danio rerio: embryo [Schuette 2010]; epidermis [Schuette 2010]; intestine [Schuette 2010]; broad expression pattern for meprins [Broder 2013a]
Post-translational modification in Danio rerio: proteolytic modification (activation of the inactive zymogen by proteases) [Broder 2013a]
Names used in Danio rerio: meprin alpha1 [Schuette 2010]; meprin alpha2 [Schuette 2010]; meprin alpha [Broder 2013a]

Protein in Canis lupus familiaris: studied in [Ambort 2008, Bao 2013]
Natural substrates and products in Canis lupus familiaris: no activity with claudin-4 in MDCK cells [Bao 2013]; occludin + H2O -> ? (in MDCK cells and in micelles) [Bao 2013]
Substrates and products in Canis lupus familiaris: annexin A1 + H2O -> ? (substrate identified by 2D IEF/SDS-PAGE-based image analysis) [Ambort 2008]; collagen type V + H2O -> ? (substrate identified by 2D IEF/SDS-PAGE-based image analysis) [Ambort 2008]; lysyl oxidase + H2O -> ? (substrate identified by 2D IEF/SDS-PAGE-based image analysis) [Ambort 2008]; 2D IEF/SDS-PAGE-based image analysis procedure to analyse candidate substrates for meprin in a cell culture system-based approach and identification of meprin substrates with cleaved non-trypsin-generated N- and C-termini in peptide fragments upon LC-MS/MS analysis [Ambort 2008]; vinculin + H2O -> ? (substrate identified by 2D IEF/SDS-PAGE-based image analysis) [Ambort 2008]; occludin + H2O -> ? (recombinant MBP-conjugated human substrate and recombinant enzyme, cleavage products of extracellular loop 1 and loop 2 are determined by mass spectrometry, overview. The cleavage site is between Gly100 and Ser101 is on the first extracellular loop of occludin) [Bao 2013]
Function in Canis lupus familiaris: metabolism (meprin A is more effective than meprin B, EC 3.4.24.63, in impairing MDCK epithelial barrier function) [Bao 2013]; physiological function (the activity of meprin A enables monocytes to migrate through an epithelial barrier more readily allowing inflammatory molecules such as cytokines and monocytes to gain access to sites of injury. Meprin A impairs epithelial barrier function, enhances monocyte migration, and cleaves the tight junction protein occludin) [Bao 2013]
Source tissue in Canis lupus familiaris: epithelial cell (Madin-Darby canine kidney epithelial cells) [Ambort 2008]; kidney (Madin-Darby canine kidney epithelial cells) [Ambort 2008]; kidney [Bao 2013]; MDCK cell [Bao 2013]
pH optimum in Canis lupus familiaris: 6.8 (assay at) [Bao 2013]
Temperature optimum in Canis lupus familiaris: 37 °C (assay at) [Bao 2013]

References:
[Stephenson 1988] Stephenson, S.L.; Kenny, A.J. The metabolism of neuropeptides. Hydrolysis of peptides by the phosphoramidon-insensitive rat kidney enzyme endopeptidase-2 and by rat microvillar membranes (1988), Biochem. J., 255, 45-51.
[Sterchi 1988a] Sterchi, E.E.; Naim, H.Y.; Lentze, M.J.; Hauri, H.P.; Fransen, J.A.M. N-Benzoyl-L-tyrosyl-p-aminobenzoic acid hydrolase: a metalloendopeptidase of the human intestinal microvillus membrane which degrades biologically active peptides (1988), Arch. Biochem. Biophys., 265, 105-118.
[Dumermuth 1991] Dumermuth, E.; Sterchi, E.E.; Jiang, W.; Wolz, R.L.; Bond, J.S.; Flannery, A.V.; Beynon, R.J. The astacin family of metalloendopeptidases (1991), J. Biol. Chem., 266, 21381-21385.
[Barnes 1989] Barnes, K.; Ingram, J.; Kenny, A.J. Proteins of the kidney microvillar membrane. Structural and immunochemical properties of rat endopeptidase-2 and its immunohistochemical localization in tissues of rat and mouse (1989), Biochem. J., 264, 335-346.
[Johnson 1992] Johnson, G.D.; Hersh, L.B. Cloning a rat meprin cDNA reveals the enzyme is a heterodimer [published erratum appears in J Biol Chem 1993 Aug 15;268(23):17647] (1992), J. Biol. Chem., 267, 13505-13512.
[Marchand 1994] Marchand, P.; Tang, J.; Bond, J.S. Membrane association and oligomeric organization of the alpha and beta subunits of mouse meprin A (1994), J. Biol. Chem., 269, 15388-15393.
[Yamaguchi 1994] Yamaguchi, T.; Fukase, M.; Sugimoto, T.; Kido, H.; Chihara, K. Purification of meprin from human kidney and its role in parathyroid hormone degradation (1994), Biol. Chem. Hoppe-Seyler, 375, 821-824.
[Kaushal 1994] Kaushal, G.P.; Walker, P.D.; Shah, S.V. An old enzyme with a new function: purification and characterization of a distinct matrix-degrading metalloproteinase in rat kidney cortex and its identification as meprin (1994), J. Cell Biol., 126, 1319-1327.
[Marchand 1995] Marchand, P.; Tang, J.; Johnson, G.D.; Bond, J.S. COOH-Terminal proteolytic processing of secreted and membrane forms of the alpha subunit of the metalloprotease meprin A. Requirement of the I domain for processing in the endoplasmic reticulum (1995), J. Biol. Chem., 270, 5449-5456.
[Wolz 1995] Wolz, R.L.; Bond, J.S. Meprins A and B (1995), Methods Enzymol., 248, 325-345.
[Bertenshaw 2002] Bertenshaw, G.P.; Villa, J.P.; Hengst, J.A.; Bond, J.S. Probing the active sites and mechanisms of rat metalloproteases meprin A and B (2002), Biol. Chem., 383, 1175-1183.
[Bertenshaw 2003] Bertenshaw, G.P.; Norcum, M.T.; Bond, J.S. Structure of homo- and hetero-oligomeric meprin metalloproteases (2003), J. Biol. Chem., 278, 2522-2532.
[Mathew 2005] Mathew, R.; Futterweit, S.; Valderrama, E.; Tarectecan, A.A.; Bylander, J.E.; Bond, J.S.; Trachtman, H. Meprin-alpha in chronic diabetic nephropathy: interaction with the renin-angiotensin axis (2005), Am. J. Physiol. Renal Physiol., 289, F911-F921.
[DeGuzman 2004] DeGuzman, J.B.; Speiser, P.W.; Trachtman, H. Urinary meprin-a: a potential marker of diabetic nephropathy (2004), J. Pediatr. Endocrinol. Metab., 17, 1663-1666.
[Herzog 2009] Herzog, C.; Haun, R.S.; Kaushal, V.; Mayeux, P.R.; Shah, S.V.; Kaushal, G.P. Meprin A and meprin alpha generate biologically functional IL-1beta from pro-IL-1beta (2009), Biochem. Biophys. Res. Commun., 379, 904-908.
[Takayama 2008] Takayama, J.; Takaoka, M.; Yamamoto, S.; Nohara, A.; Ohkita, M.; Matsumura, Y. Actinonin, a meprin inhibitor, protects ischemic acute kidney injury in male but not in female rats (2008), Eur. J. Pharmacol., 581, 157-163.
[Ambort 2008] Ambort, D.; Stalder, D.; Lottaz, D.; Huguenin, M.; Oneda, B.; Heller, M.; Sterchi, E.E. A novel 2D-based approach to the discovery of candidate substrates for the metalloendopeptidase meprin (2008), FEBS J., 275, 4490-4509.
[Banerjee 2009] Banerjee, S.; Oneda, B.; Yap, L.M.; Jewell, D.P.; Matters, G.L.; Fitzpatrick, L.R.; Seibold, F.; Sterchi, E.E.; Ahmad, T.; Lottaz, D.; Bond, J.S. MEP1A allele for meprin A metalloprotease is a susceptibility gene for inflammatory bowel disease (2009), Mucosal Immunol., 2, 220-231.
[Ohler 2010] Ohler, A.; Debela, M.; Wagner, S.; Magdolen, V.; Becker-Pauly, C. Analyzing the protease web in skin: meprin metalloproteases are activated specifically by KLK4, 5 and 8 vice versa leading to processing of proKLK7 thereby triggering its activation (2010), Biol. Chem., 391, 455-460.
[Boerrigter 2009] Boerrigter, G.; Costello-Boerrigter, L.C.; Harty, G.J.; Huntley, B.K.; Cataliotti, A.; Lapp, H.; Burnett, J.C. B-type natriuretic peptide 8-32, which is produced from mature BNP 1-32 by the metalloprotease meprin A, has reduced bioactivity (2009), Am. J. Physiol. Regul. Integr. Comp. Physiol., 296, R1744-R1750.
[Schuette 2010] Schuette, A.; Hedrich, J.; Stoecker, W.; Becker-Pauly, C. Let it flow: Morpholino knockdown in zebrafish embryos reveals a pro-angiogenic effect of the metalloprotease meprin alpha2 (2010), PLoS ONE, 5, e8835.
[Dickey 2010] Dickey, D.M.; Potter, L.R. Human B-type natriuretic peptide is not degraded by meprin A (2010), Biochem. Pharmacol., 80, 1007-1011.
[Garcํa-Caballero 2011] Garcํa-Caballero, A.; Ishmael, S.; Dang, Y.; Gillie, D.; Bond, J.; Milgram, S.; Stutts, M. Activation of the epithelial sodium channel by the metalloprotease meprin beta subunit (2011), Channels, 5, 14-22.
[Kaushal 2013] Kaushal, G.P.; Haun, R.S.; Herzog, C.; Shah, S.V. Meprin A metalloproteinase and its role in acute kidney injury (2013), Am. J. Physiol. Renal Physiol., 304, F1150-F1158.
[Bao 2013] Bao, J.; Yura, R.E.; Matters, G.L.; Bradley, S.G.; Shi, P.; Tian, F.; Bond, J.S. Meprin A impairs epithelial barrier function, enhances monocyte migration, and cleaves the tight junction protein occludin (2013), Am. J. Physiol. Renal Physiol., 305, F714-F726.
[Broder 2013a] Broder, C.; Becker-Pauly, C. The metalloproteases meprin alpha and meprin beta: Unique enzymes in inflammation, neurodegeneration, cancer and fibrosis (2013), Biochem. J., 450, 253-264.
[Madoux 2014] Madoux, F.; Tredup, C.; Spicer, T.P.; Scampavia, L.; Chase, P.S.; Hodder, P.S.; Fields, G.B.; Becker-Pauly, C.; Minond, D. Development of high throughput screening assays and pilot screen for inhibitors of metalloproteases meprin alpha and beta (2014), Biopolymers, 102, 396-406.
[Herzog 2014] Herzog, C.; Haun, R.S.; Ludwig, A.; Shah, S.V.; Kaushal, G.P. ADAM10 is the major sheddase responsible for the release of membrane-associated meprin A (2014), J. Biol. Chem., 289, 13308-13322.
[Keiffer 2014] Keiffer, T.R.; Bond, J.S. Meprin metalloproteases inactivate interleukin 6 (2014), J. Biol. Chem., 289, 7580-7588.
[Prox 2015] Prox, J.; Arnold, P.; Becker-Pauly, C. Meprin alpha and meprin beta: procollagen proteinases in health and disease (2015), Matrix Biol., 44-46, 7-13.
[Schulze 2018] Schulze, A.; Wermann, M.; Demuth, H.U.; Yoshimoto, T.; Ramsbeck, D.; Schlenzig, D.; Schilling, S. Continuous assays for meprin alpha and beta using prolyl tripeptidyl aminopeptidase (PtP) from Porphyromonas gingivalis (2018), Anal. Biochem., 559, 11-16 .
[Chaudhuri 2016] Chaudhuri, A.; Bera, A.K.; Sarkar, I.; Chakraborty, S. Insights from analysis of binding sites of human meprins screening of inhibitors by molecular dynamics simulation study (2016), Comb. Chem. High Throughput Screen., 19, 246-258 .
[Chaudhuri 2018] Chaudhuri, A.; Chakraborty, S. Structure-activity relationship of astacin metalloproteases A comparative study using EDTA (2018), Curr. Enzyme Inhib., 14, 131-140 .
[Becker-Pauly 2015] Becker-Pauly, C.; Rose-John, S. Meprin and ADAM metalloproteases two sides of the same coin? (2015), Matrix Metalloproteinase Biology (ed. Sagi I. and Gaffney J.P.), 7j, 115-130 .
[Breig 2017] Breig, O.; Yates, M.; Neaud, V.; Couchy, G.; Grigoletto, A.; Lucchesi, C.; Prox, J.; Zucman-Rossi, J.; Becker-Pauly, C.; Rosenbaum, J. Metalloproteinase meprin alpha regulates migration and invasion of human hepatocarcinoma cells and is a mediator of the oncoprotein Reptin (2017), Oncotarget, 8, 7839-7851 .